Pathway figure: Schematic of the various biosynthetic pathways of carotenoids
Paper: Engineered Biosynthesis of Natural Products in Heterologous Hosts. Yunzi Luo, et al. Chem Soc Rev. ;44(15):5265-5290. PMC4510016, Figure 5
Candidate Homo sapiens genes, from OCR of the figure and alias matching: CALR

Caption: Schematic of the various biosynthetic pathways of carotenoids. (A) The common pathway for lycopene and β-carotene biosynthesis in bacteria and fungi. IPP, isopentenyl diphosphate; DMAPP, dimethylallyl diphosphate; FPP, farnesyl pyrophosphate; GGPP, geranylgeranyl pyrophosphate; CrtE, GGPP synthase; CrtB, phytoene synthase; CrtI, phytoene desaturase; CrtY, lycopene β-cyclase; (B,C,D) The astaxanthin biosynthetic pathway in carotenogenic bacteria and algae (B), red yeast X. dendrorhous (C), and plant Adonis aestivalis (D). CrtZ, β-carotene hydroxylase; CrtW, β-carotene ketolase; CrtS, P450 cytochrome monooxygenase; CrtR, cytochrome P450 reductase; CBFD, carotenoid β-ring 4-dehydrogenase; HBFD, carotenoid 4-hydroxy-β-ring 4-dehydrogenase.
